Decreased protection against oxidative stress leads to Increase, Oxidative Stress
Key event relationship 1766, AOP-Wiki
Upstream event: Decreased protection against oxidative stress
Downstream event: Increase, Oxidative Stress

Taxa (evidence): mouse (high), rat (high), human, zebra fish
Life stages: All life stages (high)
Sex: Male (high), Female (high)

Part of:
- Binding of electrophilic chemicals to SH(thiol)-group of proteins and /or to seleno-proteins involved in protection against oxidative stress during brain development leads to impairment of learning and memory (AOP 17)

Description:
High levels of oxidizing free radicals can be very damaging to cells and molecules within the cell. As a result, the cell has important defense mechanisms to protect itself from ROS, including reducing agents, glutathione peroxidases, thioredoxin reductases. Oxidative stress is defined as an imbalance in the production of reactive oxygen species (ROS) and antioxidant defenses. Ensuing from this definition, a decrease in cellular antioxidant protection will lead to the increase of oxidative stress.

Biological plausibility:
The cell has important defense mechanisms to protect itself from oxidative stress. The cellular defense mechanisms are numerous and include repair mechanisms, prevention mechanisms, physical defenses, as well as antioxidant defense such as antioxidant enzymes, low-molecular-weight antioxidants and chelating agents (Kohen, 2002). Whenever one or many of these mechanisms are decreased, the balance will tilt towards the production of ROS, and thus generate oxidative stress. In this KER we focus on the decreased protection due to interference with the antioxidant defense system.

Empirical evidence:
KEup Decreased protection against oxidative stress | KEdown Oxidative stress | species; in vivo / in vitro | Stressor | Dose/ conc. + Duration of exp. | Protective/ aggravating evidence | Reference
Post-transcriptional effects on GPx1 and TrxR1 expression and activity TrxR1 – 2-fold GPx1 – 0.6-fold | Disturbance of redox-response and induction of oxidative stress SOD – 2-fold ROS – increased | Mouse myoblast C2C12, | MeHg | 0.4 µM 9 h | Treatment with ebselen suppressed MeHg-induced oxidative stress | (Usuki, 2011)
Inhibition of TrxR and GSH activities TrxR1&2 – 0.6-fold GSH – 0.7-fold | Oxidative stress shown by shift in GSSG/GSH ratio GSSG/GSH – 1.5-fold | Human neuroblastoma cells (SH-SY5Y) | MeHg | 1 µM | Se supplementation gave some extent of oxidative stress protection | (Branco, 2017)
Inhibition of GPx activity GPx – 0.4-fold | Increased ROS formation and lipid peroxidation ROS – 1.75-fold Total peroxidase – 4.5-fold Lipid perox. – 3-fold | Mouse brain | MeHg | 40 mg/L in drinking water 21-days | Incubation of mitochondrial-enriched fractions with exogenous GPx completely blocked MeHg-induced mitochondrial lipid peroxidation | (Franco, 2009)
Inhibition of GPx activity GPx – 0.7-fold | Increased ROS formation and lipid peroxidation Total H2O2 – 1.5-fold | Human neuro-blastoma SH-SY5Y cells. | MeHg | 1 µM (nominal) | Inhibition of GPx substantially enhanced MeHg toxicity | (Franco, 2009)
Decreased GPx1, activity in cerebral cortex and hippocampus GPx1 – 0.5-fold | Induction of oxidative stress (oxidative damage product from the reaction of ROS and deoxy-thymidine in DNA) | Male C57BL/6NJcl mice | MeHg | 1.5 mg kg−1 day−1 6-weeks | | (Fujimura, 2017)
Depletion of GSH levels GSH-activity: 10µM – 0.75-fold 30µM – 0.6-fold 100µM – 0,5-fold | Increased glutathione oxidation, hydroperoxide formation (xylenol orange assay) and lipid peroxidation end-products (thiobarbituric acid reactive substances, TBARS). Mitochondrial viability: 10µM – 0.75-fold 30µM – 0.6-fold 100µM – 0,5-fold Total hydroperoxidases: 10µM – 1.0-fold 30µM – 1.2-fold 100µM – 1.75-fold | Mouse brain mitochondrial-enriched fractions | MeHg | 10, 30, and 100 μM 30 minutes | The co-incubation with diphenyl diselenide (100 μM) completely prevented the disruption of mitochondrial activity as well as the increase in TBARS levels. thiol peroxidase activity of organoselenium compounds accounts for their protective actions against methylmercury-induced oxidative stress | (Meinerz, 2011)
Depletion of mono- and disulfide glutathione in neuronal, glial and mixed cultures GSH activity – 0.83-fold | increased reactive oxygen species (ROS) formation measured by dichlorodihydro-fluorescein (DCF) fluorescence DCF – 1.2-1.5-fold | Mouse primary cortical cultures | MeHg | 5 µM 24h | glutathione monoethyl ester (GSHME : 100 µM) protects against oxidative stress formation | (Rush, 2012)
Reduced glutathione (GSH) content decreased in liver, kidney and brain. | Increased lipid peroxidation and generation of reactive oxygen species | Adult male albino Sprague-Dawley rat | Dimethylmercury (DMM) | 10 mg/kg bw 3-days | Supplementation with Se (2 mmol/kg and 0.5 mg/kg partially protected against DMM-induced tissue damage. | (Deepmala, 2013)
Reduced glutathione (GSH) level and acetyl cholinesterase activity, as well as reduced antioxidant enzyme glutathione peroxidase (GPx) | Increased lipid peroxidation level and DNA damage. | Adult male Sprague-Dawley rats | MeHg | 1 mg kg-1 orally 6 months | | (Joshi, 2014)
Depleted GSH levels | Antioxidant imbalance and lipid peroxidation. | Adult male Wistar rats | mercuricchloride | 30 ppm in drinking water | | (Agrawal, 2015)
GPx1 significantly decreased prior to neurotoxic effects being visible GPx1 – 0.7-fold | Increased lipid peroxidation and later neuronal cell death. Lipid peroxidation - 1.75-fold | Primary cultured mouse cerebellar granule cells | MeHg | 300 nM nominal 24h | Overexpression of GPx-1 prevented MeHg-induced neuronal death | (Farina, 2009)
Reduction of GPx activity and increased glutathione reductase activity GPx – 0.7-fold | Increased oxidative stress – shown by increased TBA-RS and 8-OHdG content, as well as reduction of complexes I, II, and IV activities H2O2 – 1.6-fold | Adult male Swiss albino mice | MeHg | 3–5 µg/g brain tissue 21-days | Treatment with diphenyl diselenide (PhSe)2 (5 µmol/kg) reversed MeHg’s inhibitory effect on mitochondrial activities, as well as the increased oxidative stress parameters | (Glaser, 2013)
Decreased level of GSH in blood, liver, heart, brain, lung and testis GSH – 0.4-0.7 fold | Lipid peroxidation (increase in malondialdehyde levels in blood, liver, heart, brain, lung and testis) Lipid peroxidation – 1.4-2.0 fold | Rats | Acrylamide | 15 mg kg-1 day-1 60 days gastric gavage | All effects prevented by co-treatment with boron | (Acaroz, 2018)
Decreased level of GSH in liver, kidney, brain, lung and testis GSH – 0.4-0.6 fold | Lipid peroxidation (increase in malondialdehyde levels liver, kidney, brain, lung and testis) Lipid peroxidation – 1.6-2.0 fold | Rats | Acrylamide | 40 mg kg-1 day-1 10 days i.p. | All effects prevented by co-treatment with resveratrol | (Alturfan, 2012)
Decreased level of GSH and decreased activity of GPx and SOD in cerebellum GSH – 0.5 fold GPx – 0.6 fold SOD – 0.7 fold | Increased lipid peroxidation (MDA) and DNA fragmentation (comet assay) in cerebellum Lipid peroxidation –1.9 fold | Rats | Acrylamide | 40 mg kg-1 day-1 12 days gavage | All effects prevented by melatonin | Pan et al., 2015
Decreased level of GSH/GSSG ratio GSH/GSSG ratio – 0.85 to 0.70 after 0.5-1 mM, 24h and 0.85 to 0.45 fold after 01-1 mM, 96h | Increased ROS production, increased lipid peroxidation (4-HNE), increased oxidative DNA damage (8-OHdG) ROS – 1.5 to 3.2 fold after after 0.5-1 mM, 24h 4-HNE: 1.6 fold after 1mM, 96h 8-OHdG: 1.7 and 2.1 fold after 0.1 and 1 mM, 96h | Primary cultured mouse astrocytes and microglia | Acrylamide | 0-1 mM 24-96 h | | Zhao et al., 2017

Uncertainties and inconsistencies:
No uncertainties, since a decrease in protection against oxidative stress leads, by definition, to an increase in oxidative stress

Quantitative understanding:
Cf table above on Empirical Evidence

Taxonomic applicability:
The link between decrease in antioxidant protection and induction of oxidative stress can be found in Zebrafish, rodents (mouse and rat) and in man, but may not be restricted to these species.

References:
Acaroz, U. et al. (2018) The ameliorative effects of boron against acrylamide-induced oxidative stress, inflammatory response, and metabolic changes in rats. Food Chem Toxicol 118, 745-752.
Agrawal, S. et al. (2015) Changes in tissue oxidative stress, brain biogenic amines and acetylcholinesterase following co-exposure to lead, arsenic and mercury in rats. Food Chem Toxicol 86, 208-216.
Alturfan, A.A. et al. (2012) Resveratrol ameliorates oxidative DNA damage and protects against acrylamide-induced oxidative stress in rats. Mol Biol Rep 39, 4589-4596.
Branco, V. et al. (2017) Impaired cross-talk between the thioredoxin and glutathione systems is related to ASK-1 mediated apoptosis in neuronal cells exposed to mercury. Redox Biol 13, 278-287.
Deepmala, J. et al. (2013) Protective effect of combined therapy with dithiothreitol, zinc and selenium protects acute mercury induced oxidative injury in rats. J Trace Elem Med Biol 27, 249-256.
Farina, M. et al. (2009) Probucol increases glutathione peroxidase-1 activity and displays long-lasting protection against methylmercury toxicity in cerebellar granule cells. Toxicol Sci 112, 416-426.
Franco, J.L. et al. (2009) Methylmercury neurotoxicity is associated with inhibition of the antioxidant enzyme glutathione peroxidase. Free Radic Biol Med 47, 449-457.
Fujimura, M., Usuki, F. (2017) In situ different antioxidative systems contribute to the site-specific methylmercury neurotoxicity in mice. Toxicology 392, 55-63.
Glaser, V. et al. (2013) Protective effects of diphenyl diselenide in a mouse model of brain toxicity. Chem Biol Interact 206, 18-26.
Joshi, D. et al. (2014) Reversal of methylmercury-induced oxidative stress, lipid peroxidation, and DNA damage by the treatment of N-acetyl cysteine: a protective approach. J Environ Pathol Toxicol Oncol 33, 167-182.
Kohen, R., Nyska, A. (2002) Oxidation of biological systems: oxidative stress phenomena, antioxidants, redox reactions, and methods for their quantification. Toxicol Pathol 30, 620-650.
Meinerz, D.F. et al. (2011) Protective effects of organoselenium compounds against methylmercury-induced oxidative stress in mouse brain mitochondrial-enriched fractions. Braz J Med Biol Res 44, 1156-1163.
Pan, X., et al. (2015) Melatonin attenuates oxidative damage induced by acrylamide invitro and in vivo. Ox. Med. Cell Longevity Vol 2015, Article ID 703709.
Rush, T. et al. (2012) Glutathione-mediated neuroprotection against methylmercury neurotoxicity in cortical culture is dependent on MRP1. Neurotoxicology 33, 476-481.
Usuki, F. et al. (2011) Post-transcriptional defects of antioxidant selenoenzymes cause oxidative stress under methylmercury exposure. J Biol Chem 286, 6641-6649.
Zhao, M et al. (2017) Effect of acrylamide-induced neurotoxicity in a primary astrocytes/microglial co-culture model. Toxicol in Vitro 39, 119-125.